Compound: Colleterpenol
KEGG compound C22838
Also called: (2S)-2-[(1R,3E,7E,11E)-4,8,12-Trimethylcyclotetradeca-3,7,11-trien-1-yl]undeca-5,9-dien-2-ol

Properties
* Formula: C30H50O
* Exact mass: 426.3862
* Mol weight: 426.72

Reactions
* all-trans-Hexaprenyl diphosphate + H2O <=> Colleterpenol + Diphosphate (R13228, EC 4.2.3.213)

Cross-references
* PubChem: 497620191
